PI3/PI4-kinase
Organism: Homo sapiens
Source: UniProt family, family

Members (20):
1. ATM, ATR, MTOR, PI4K2A, PI4K2B, PI4KA, PI4KAP1, PI4KAP2, PI4KB, PIK3C2A, PIK3C2B, PIK3C2G, PIK3C3, PIK3CA, PIK3CB, PIK3CD, PIK3CG, PRKDC, SMG1, TRRAP